A drug

Properties:
- Formula: C64H82N18O13. (C23H16O6)x

Efficacy:
- Antineoplastic, Gonadotropin-releasing hormone receptor agonist

Diseases:
- Prostate cancer
- Central precocious puberty

Targets:
- GNRHR

Pathways of the targets:
- Neuroactive ligand-receptor interaction (hsa04080)
- GnRH signaling pathway (hsa04912)

Class:
- Hormonal agent
- DG01494  Gonadotropin-releasing hormone receptor agonist

Name of this drug: Triptorelin pamoate (USAN)
KEGG drug D06248
Also called: Trelstar (TN); Triptodur (TN)

Classification:
- Anatomical Therapeutic Chemical (ATC) classification > L ANTINEOPLASTIC AND IMMUNOMODULATING AGENTS > L02 ENDOCRINE THERAPY > L02A HORMONES AND RELATED AGENTS > L02AE Gonadotropin releasing hormone analogues > L02AE04 Triptorelin
- USP drug classification > Antineoplastics > Antineoplastics, Other > Antineoplastics, Miscellaneous > Triptorelin
- Drug groups > Hormonal agent > DG01494  Gonadotropin-releasing hormone receptor agonist > DG00732  Triptorelin
- Target-based classification of drugs > G Protein-coupled receptors > Rhodopsin family > Gonadotropin-releasing hormone > GNRHR
- New drug approvals in the USA [br08319.html] > New molecular entities and new therapeutic biological products
- New drug approvals in the USA, Europe and Japan [br08328.html] > Approval dates by FDA, EMA and PMDA

Comment:
- ATC code: L02AE04
- Chemical structure group: DG00732
- Product (DG00732): D06248<US>

Cross-references:
- CAS: 124508-66-3
- PubChem: 47207906
- LigandBox: D06248
